Pathway: 3,4-dihydroxybenzoate biosynthesis
Organism: Verticillium alfalfae (strain VaMs.102 / ATCC MYA-4576 / FGSC 10136) (Verticillium wilt of alfalfa) (Verticillium albo-atrum)

Class: Aromatic compound metabolism

Sub-pathway: 3,4-dihydroxybenzoate from 3-dehydroquinate
Step 1 of 2: Catabolic 3-dehydroquinase, gene qutE, UniProt C9SU87, EC 4.2.1.10
  3-dehydroquinate = 3-dehydroshikimate + H2O [RHEA:21096]
  Evidence for the pathway: by sequence model
